MNXR197748: reaction in the MetaNetX namespace

Reaction: 2-amino-3-carboxymuconate-6-semialdehyde = H(+) + quinolinate + H2O
Mass and charge balanced.
Compounds:
- 2-amino-3-carboxymuconate-6-semialdehyde (MNXM1364154; metacycM:2-AMINO-3-3-OXOPROP-2-ENYL-BUT-2-ENEDI), C7H6NO5, charge -1, SMILES [NH3+]/C(C(=O)[O-])=C(\C=C\C=O)C(=O)[O-]
- H(+) (MNXM1; mnx:PROTON), H, charge 1, SMILES [H+]
- quinolinate (MNXM555; chebi:29959), C7H3NO4, charge -2, SMILES O=C([O-])C1=CC=CN=C1C(=O)[O-]
- H2O (WATER; mnx:WATER), H2O, charge 0, SMILES [H]O[H]

The same reaction in each source database:
- MetaCyc RXN-5721: 2-amino-3-carboxymuconate-6-semialdehyde => quinolinate + H2O + H+
